T cell activation and subset differentiation and function by lipid metabolism
Cellular metabolism regulates the differentiation and function of T-cell subsets. Sicong Ma, et al. Cell Mol Immunol. 2024 Apr 2;21(5). PMC11061161, F1

Regulation of T cell activation and subset differentiation and function by lipid metabolism. A The length of the fatty acid chain influences CD4 + T cell differentiation. Furthermore, Treg cells and Th17 cells employ distinct strategies to obtain fatty acids (i.e., importing exogenous fatty acids or synthesizing fatty acids). The IL-6-STAT3 signaling pathway is expected to play a key role in the decision-making between these two strategies. In addition, the sterol supply not only provides essential substrates for T cell clonal expansion but also modulates Th17 differentiation through the LXR pathway. B Fatty acid oxidation promotes memory CD8 + T cell formation. The AA-PGE2 pathway suppresses CD8 + T cell effector function. Endogenous cholesterol synthesis supports CD8 + T cell activation and proliferation. Supplementation with cholesterol rescues CD8 + T cell proliferation with defects in cholesterol synthesis. FAs fatty acids, LXR liver-X receptor, AQP9 aquaporin-9, AA arachidonic acid, PGE2 prostaglandin 2. Images were created with Biorender.com, with permission

Possible Homo sapiens genes, matched automatically to the figure's text: FAS, SULT2B1, CD36, CD4, STAT3, AQP9, CPT1A
